Pathway: L-fucose degradation
Organism: Escherichia coli O1:K1 / APEC

Class: Carbohydrate degradation

Sub-pathway: L-lactaldehyde and glycerone phosphate from L-fucose
Step 1 of 3: L-fucose isomerase, gene fucI (Ecok1_27350), UniProt A1AEY9, EC 5.3.1.25
  L-fucose = L-fuculose [RHEA:17233]
  Cofactors: Mn(2+)
  Location: Cytoplasm
  Function: Converts the aldose L-fucose into the corresponding ketose L-fuculose.
  Evidence for the pathway: by sequence model
